UMP biosynthesis via salvage pathway in Legionella pneumophila subsp. pneumophila (strain Philadelphia 1 / ATCC 33152 / DSM 7513)

Class: Pyrimidine metabolism

Sub-pathway: UMP from uracil
Step 1 of 1: Uracil phosphoribosyltransferase, gene upp (lpg2243), UniProt Q5ZTB9, EC 2.4.2.9
  UMP + diphosphate = 5-phospho-alpha-D-ribose 1-diphosphate + uracil [RHEA:13017]
  Cofactors: Mg(2+)
  Regulation: Allosterically activated by GTP.
  Evidence for the pathway: by sequence model
